An enzyme

Reaction
- carotenoid psi-end group = carotenoid epsilon-end group

Reactions in KEGG
- all-trans-Neurosporene <=> alpha-Zeacarotene (R06960)
- Lycopene <=> delta-Carotene (R06963)
- delta-Carotene <=> epsilon-Carotene (R07840)

Substrates
- carotenoid psi-end group

Products
- carotenoid epsilon-end group

Pathways
- Carotenoid biosynthesis (map00906)
- Metabolic pathways (map01100)
- Biosynthesis of secondary metabolites (map01110)

This enzyme is lycopene epsilon-cyclase.
EC 5.5.1.18
Class: Isomerases > Intramolecular lyases > Intramolecular lyases (only sub-subclass identified to date)
Systematic name: carotenoid psi-end group lyase (ring-opening)
Also called: CrtL-e; LCYe; carotenoid psi-end group lyase (decyclizing)

Comment
- The carotenoid lycopene has the psi-end group at both ends. When acting on one end, this enzyme forms delta-carotene. When acting on both ends, it forms epsilon-carotene.

Orthologs
- lycopene epsilon-cyclase (lcyE, crtL2, K06444): Arabidopsis LUT2

History
- EC 5.5.1.18 created 2011

References
- Cunningham FX Jr and Gantt E. One ring or two? Determination of ring number in carotenoids by lycopene epsilon-cyclases. Proc Natl Acad Sci U S A 98:2905-10 (2001) PMID:11226339
- Stickforth P et al. A novel type of lycopene epsilon-cyclase in the marine cyanobacterium Prochlorococcus marinus MED4. Arch Microbiol 179:409-15 (2003) PMID:12712234
